# rbsR regulon

Organism: Escherichia coli str. K-12 substr. MG1655
Source: Abasy Atlas

Activated targets (1):
- add (b1623), adenosine deaminase: strong evidence

Repressed targets (8):
- rbsK (b3752), ribokinase: strong evidence
- purH (b4006), AICAR transformylase/IMP cyclohydrolase: strong evidence
- rbsA (b3749), ribose ABC transporter - putative ATP binding subunit: strong evidence
- rbsC (b3750), ribose ABC transporter - membrane subunit: strong evidence
- rbsB (b3751), ribose ABC transporter - putative periplasmic binding protein: strong evidence
- rbsD (b3748), ribose pyranase: strong evidence
- purD (b4005), phosphoribosylamine-glycine ligase: strong evidence
- rbsR (b3753), RbsR DNA-binding transcriptional dual regulator: strong evidence

Regulator gene: b3753, DNA-binding transcriptional dual regulator RbsR
